Type: protein
Organism: Homo sapiens

Curated causal relations that act on it:
LEP (Leptin) up-regulates [this protein] by binding.
  Evidence (PMID 9463481; Homo sapiens): Both ob-ra and ob-rb bind leptin with the same affinity, whereas only ob-rb can elicit intracellular response

JAK2 (Tyrosine-protein kinase JAK2) up-regulates the activity of [this protein] by phosphorylation at Tyr1141 (SKKTFASyMPQFQTC), Tyr986 (QRQPFVKyATLISNS).
  Evidence (PMID 11018044; Homo sapiens, HEK-293 cell): LRb signaling is initiated by leptin binding to the extracellular domain of the LRb dimer, leading to Jak2 transphosphorylation and activation. Activated Jak2 mediates the tyrosine phosphorylation of Tyr985 and Tyr1138of LRb. These phosphotyrosine residues immediately function as binding sites (double-ended lines) for SHP-2 and STAT3, both of which quickly become tyrosine-phosphorylated by Jak2.

Regulated entity: LEPR
Identifier: P48357
Protein name: Leptin receptor